Reaction: Alginate 4 units of acetylated D mannuronate and one unit ofL guluronate (MNXM1092549) [side 1] = Alginate 4 units of acetylated D mannuronate and one unit ofL guluronate (MNXM1092549) [side 2]
Mass and charge balanced. Transport between compartments.

The same reaction in each source database:
- BiGG: Alginate  4 units of acetylated D mannuronate and one unit ofL guluronate [extracellular] = Alginate  4 units of acetylated D mannuronate and one unit ofL guluronate [periplasm]
- BiGG: Alginate  4 units of acetylated D mannuronate and one unit ofL guluronate [model boundary] = Alginate  4 units of acetylated D mannuronate and one unit ofL guluronate [extracellular]

Names: Alginate secretion AlgE dependent; Alginate 4 units of acetylated D mannuronate and one unit of L guluronate exchange

Source identifiers: BiGG ALGSex7, BiGG EX_algac_MG_41_e
MetaNetX MNXR154583
